MNXR120759: reaction in the MetaNetX namespace

Reaction: C33-phthiodiolone A (MNXM164634) + H(+) (MNXM1) + NADPH (MNXM738702) = C33-phthiotriol A (MNXM164635) + NADP(+) (MNXM5)
Mass and charge balanced.
EC numbers: 1.1.1.M11

The same reaction in each source database:
- MetaCyc RXN-17225: C33-phthiotriol A + NADP+ <= C33-phthiodiolone A + NADPH + H+
- ModelSEED rxn46609: NADP + 4-methyldotriacontane-3,9,11-triol = NADPH + H+ + 9,11-dihydroxy-4-methyldotriacontan-3-one
